pRL90265 regulon
Rhizobium leguminosarum bv. viciae 3841, RegPrecise 3

Biological process: Sugar utilization
Regulator family: LacI
Regulator locus tag: pRL90265
Regulog: pRL90265 - Rhizobiales
Regulator type: Transcription factor
Size: 7 genes in 1 operons
Method: comparative genomics reconstruction; positions are relative to the first gene's start codon

Regulated operons:
- pRL90270-pRL90269-pRL90268-pRL90267-COG0584-pRL90265-PF00459. Site: TTTTGCACACGTGCTCAATT at -152 (score 5.9). Genes: pRL90270: putative sugar ABC transporter, substrate-binding protein; pRL90269: ABC transporter, membrane spanning protein (sugar); pRL90268: ABC transporter, membrane spanning protein (sugars); pRL90267: ABC transporter, nucleotide binding/ATPase protein (sugar); COG0584 (pRL90266): Glycerophosphoryl diester phosphodiesterase (EC 3.1.4.46); pRL90265: Transcriptional regulator, LacI family; PF00459 (pRL90264): Inositol monophosphatase.
